RHEA:50804: prostaglandin J2 + glutathione = prostaglandin J2-S-(R)-glutathione

Participants:
- prostaglandin J2 [prostaglandin J2(1−)]: CHEBI:133396; formula C20H29O4, charge -1; SMILES CCCCC[C@H](O)/C=C/[C@H]1C(=O)C=C[C@@H]1C/C=C\CCCC(=O)[O-]
- glutathione [glutathionate(1−)]: CHEBI:57925; formula C10H16N3O6S, charge -1; SMILES [NH3+][C@@H](CCC(=O)N[C@@H](CS)C(=O)NCC(=O)[O-])C(=O)[O-]
- prostaglandin J2-S-(R)-glutathione [(R)-PGJ2-S-glutathione conjugate(2−)]: CHEBI:133771; formula C30H45N3O10S, charge -2; SMILES CCCCC[C@H](O)/C=C/[C@H]1C(=O)C[C@@H](SC[C@H](NC(=O)CC[C@H]([NH3+])C(=O)[O-])C(=O)NCC(=O)[O-])[C@@H]1C/C=C\CCCC(=O)[O-]
Reaction SMILES (left to right): CCCCC[C@H](O)/C=C/[C@H]1C(=O)C=C[C@@H]1C/C=C\CCCC(=O)[O-].[NH3+][C@@H](CCC(=O)N[C@@H](CS)C(=O)NCC(=O)[O-])C(=O)[O-]>>CCCCC[C@H](O)/C=C/[C@H]1C(=O)C[C@@H](SC[C@H](NC(=O)CC[C@H]([NH3+])C(=O)[O-])C(=O)NCC(=O)[O-])[C@@H]1C/C=C\CCCC(=O)[O-]
Status: approved, chemically balanced.

Enzymes curated in Swiss-Prot (26 proteins, 16 organisms):
- Homo sapiens (Human): GSTA1, Glutathione S-transferase A1 (P08263; physiological direction left-to-right; experimental; PMID:9084911); GSTP1, Glutathione S-transferase P (P09211; physiological direction left-to-right; experimental; PMID:9084911); GSTM1, Glutathione S-transferase Mu 1 (P09488; physiological direction left-to-right; experimental; PMID:9084911)
- Antechinus stuartii (Brown marsupial mouse): Glutathione S-transferase (P80894; physiological direction left-to-right; by similarity)
- Bos taurus (Bovine): GSTP1, Glutathione S-transferase P (P28801; physiological direction left-to-right; by similarity); GSTA1, Glutathione S-transferase A1 (Q28035; physiological direction left-to-right; by similarity); GSTM1, Glutathione S-transferase Mu 1 (Q9N0V4; physiological direction left-to-right; by similarity)
- Capra hircus (Goat): GSTP1, Glutathione S-transferase P (Q9TTY8; physiological direction left-to-right; by similarity)
- Cavia porcellus (Guinea pig): GSTM1, Glutathione S-transferase B (P16413; physiological direction left-to-right; by similarity); Glutathione S-transferase A (P81706; physiological direction left-to-right; by similarity)
- Cricetulus longicaudatus (Long-tailed dwarf hamster): GSTP1, Glutathione S-transferase P (P46424; physiological direction left-to-right; by similarity)
- Gallus gallus (Chicken): Glutathione S-transferase (Q08392; physiological direction left-to-right; by similarity)
- Macaca fascicularis (Crab-eating macaque) (Cynomolgus monkey): GSTM1, Glutathione S-transferase Mu 1 (Q9TSM5; physiological direction left-to-right; by similarity)
- Macaca mulatta (Rhesus macaque): GSTP1, Glutathione S-transferase P (Q28514; physiological direction left-to-right; by similarity)
- Mesocricetus auratus (Golden hamster): GSTP1, Glutathione S-transferase P (Q60550; physiological direction left-to-right; by similarity)
- Mus musculus (Mouse): Gstm1, Glutathione S-transferase Mu 1 (P10649; physiological direction left-to-right; by similarity); Gsta1, Glutathione S-transferase A1 (P13745; physiological direction left-to-right; by similarity); Gstp1, Glutathione S-transferase P 1 (P19157; physiological direction left-to-right; by similarity)
- Nothocricetulus migratorius (Gray dwarf hamster) (Cricetulus migratorius): GSTP1, Glutathione S-transferase P (P47954; physiological direction left-to-right; by similarity)
- Oryctolagus cuniculus (Rabbit): Glutathione S-transferase alpha I (Q08863; physiological direction left-to-right; by similarity)
- Pongo abelii (Sumatran orangutan) (Pongo pygmaeus abelii): GSTP1, Glutathione S-transferase P (Q5R8R5; physiological direction left-to-right; by similarity)
- Rattus norvegicus (Rat): Gsta1, Glutathione S-transferase alpha-1 (P00502; physiological direction left-to-right; by similarity); Gstm1, Glutathione S-transferase Mu 1 (P04905; physiological direction left-to-right; by similarity); Gstp1, Glutathione S-transferase P (P04906; physiological direction left-to-right; by similarity)
- Sus scrofa (Pig): Glutathione S-transferase alpha M14 (P51781; physiological direction left-to-right; by similarity); GSTP1, Glutathione S-transferase P (P80031; physiological direction left-to-right; by similarity)

Literature: PMID:9084911
